SLC2A13 (Homo sapiens): relations recorded in HumanCyc
These relations were computed from reaction records, so a cited paper may support only one of the underlying steps.

SLC2A13 catalyses a step that precedes the step catalysed by CDIPT [PMID 2425833, 8110188, 9407135, 11500374, 12750891]; MIOX [PMID 11500374, 12750891, 15504367, 18364358].
SLC2A13 controls transport of the chemical myo-inositol [PMID 11500374, 12750891].